NAD(+) biosynthesis in Chlorobaculum tepidum (strain ATCC 49652 / DSM 12025 / NBRC 103806 / TLS) (Chlorobium tepidum)

Class: Cofactor biosynthesis

Sub-pathway: deamido-NAD(+) from nicotinate D-ribonucleotide
Step 1 of 1: Probable nicotinate-nucleotide adenylyltransferase, gene nadD (CT0016), UniProt Q8KGF2, EC 2.7.7.18
  nicotinate beta-D-ribonucleotide + ATP + H(+) = deamido-NAD(+) + diphosphate [RHEA:22860]
  Function: Catalyzes the reversible adenylation of nicotinate mononucleotide (NaMN) to nicotinic acid adenine dinucleotide (NaAD).
  Evidence for the pathway: by sequence model

Sub-pathway: NAD(+) from deamido-NAD(+) (ammonia route)
Step 1 of 1: NH(3)-dependent NAD(+) synthetase, gene nadE (CT0560), UniProt Q8KEX2, EC 6.3.1.5
  deamido-NAD(+) + NH4(+) + ATP = AMP + diphosphate + NAD(+) + H(+) [RHEA:21188]
  Function: Catalyzes the ATP-dependent amidation of deamido-NAD to form NAD. Uses ammonia as a nitrogen source.
  Evidence for the pathway: by sequence model

Sub-pathway: quinolinate from iminoaspartate
Step 1 of 1: Quinolinate synthase, gene nadA (CT0570), UniProt Q8KEW2, EC 2.5.1.72
  iminosuccinate + dihydroxyacetone phosphate => quinolinate + phosphate + 2 H2O + H(+) [RHEA:25888]
  Cofactors: [4Fe-4S] cluster
  Location: Cytoplasm
  Evidence for the pathway: by sequence model
